Participants:
- a 5'-end triphospho-ribonucleoside in mRNA: GENERIC:17164; reactive part 5'-end triphospho-ribonucleoside residue (CHEBI:167618)
- H2O [water]: CHEBI:15377; formula H2O, charge 0; SMILES O
- a 5'-end phospho-ribonucleoside in mRNA: GENERIC:15692; reactive part 5'-end ribonucleotide residue (CHEBI:138282)
- diphosphate [diphosphate(3−)]: CHEBI:33019; formula HO7P2, charge -3; SMILES O=P([O-])([O-])OP(=O)([O-])O
- H(+) [hydron]: CHEBI:15378; formula H, charge 1; SMILES [H+]
Reaction SMILES (left to right): *O[C@H]1[C@@H](O)[C@H](*)O[C@@H]1COP(=O)([O-])OP(=O)([O-])OP(=O)([O-])[O-].[H]O[H]>>*O[C@H]1[C@@H](O)[C@H](*)O[C@@H]1COP(=O)([O-])[O-].O=P([O-])([O-])OP(=O)([O-])O.[H+]
Status: approved, chemically balanced.

Enzymes curated in Swiss-Prot (26 proteins, 26 organisms):
- Drosophila melanogaster (Fruit fly): Rai1, Decapping and exoribonuclease protein Rai1 (Q9VXA8; physiological direction left-to-right; experimental; PMID:27292797)
- Eremothecium gossypii (strain ATCC 10895 / CBS 109.51 / FGSC 9923 / NRRL Y-1056) (Yeast) (Ashbya gossypii): RAI1, Decapping nuclease RAI1 (Q753P9; physiological direction left-to-right; experimental; PMID:26101253)
- Mus musculus (Mouse): Dxo, Decapping and exoribonuclease protein (O70348; physiological direction left-to-right; experimental; PMID:23523372)
- Saccharomyces cerevisiae (strain ATCC 204508 / S288c) (Baker's yeast): RAI1, Decapping nuclease RAI1 (P53063; physiological direction left-to-right; experimental; PMID:20802481)
- Schizosaccharomyces pombe (strain 972 / ATCC 24843) (Fission yeast): din1, Decapping nuclease din1 (O13836; physiological direction left-to-right; experimental; PMID:19194460)
- Aspergillus fumigatus (strain ATCC MYA-4609 / CBS 101355 / FGSC A1100 / Af293) (Neosartorya fumigata): rai1, Decapping nuclease RAI1 (Q4WDK5; physiological direction left-to-right; by similarity)
- Aspergillus nidulans (strain FGSC A4 / ATCC 38163 / CBS 112.46 / NRRL 194 / M139) (Emericella nidulans): rai1, Decapping nuclease RAI1 (Q5AYW6; physiological direction left-to-right; by similarity)
- Bos taurus (Bovine): DXO, Decapping and exoribonuclease protein (Q5E9Y5; physiological direction left-to-right; by similarity)
- Caenorhabditis elegans: dom-3, Decapping nuclease dom-3 (Q10660; physiological direction left-to-right; by similarity)
- Candida albicans (strain SC5314 / ATCC MYA-2876) (Yeast): RAI1, Decapping nuclease RAI1 (Q5AAT0; physiological direction left-to-right; by similarity)
- Candida glabrata (strain ATCC 2001 / BCRC 20586 / JCM 3761 / NBRC 0622 / NRRL Y-65 / CBS 138) (Yeast) (Nakaseomyces glabratus): RAI1, Decapping nuclease RAI1 (Q6FWY5; physiological direction left-to-right; by similarity)
- Chaetomium globosum (strain ATCC 6205 / CBS 148.51 / DSM 1962 / NBRC 6347 / NRRL 1970) (Soil fungus): RAI1, Decapping nuclease RAI1 (Q2GXY3; physiological direction left-to-right; by similarity)
- Cryptococcus deneoformans (strain B-3501A) (Cryptococcus neoformans var. neoformans serotype D): RAI1, Decapping nuclease RAI1 (P0CN13; physiological direction left-to-right; by similarity)
- Cryptococcus deneoformans (strain JEC21 / ATCC MYA-565) (Cryptococcus neoformans var. neoformans serotype D): RAI1, Decapping nuclease RAI1 (P0CN12; physiological direction left-to-right; by similarity)
- Debaryomyces hansenii (strain ATCC 36239 / CBS 767 / BCRC 21394 / JCM 1990 / NBRC 0083 / IGC 2968) (Yeast) (Torulaspora hansenii): RAI1, Decapping nuclease RAI1 (Q6BLU6; physiological direction left-to-right; by similarity)
- Gibberella zeae (strain ATCC MYA-4620 / CBS 123657 / FGSC 9075 / NRRL 31084 / PH-1) (Wheat head blight fungus) (Fusarium graminearum): RAI1, Decapping nuclease RAI1 (Q4I613; physiological direction left-to-right; by similarity)
- Homo sapiens (Human): DXO, Decapping and exoribonuclease protein (O77932; physiological direction left-to-right; by similarity)
- Kluyveromyces lactis (strain ATCC 8585 / CBS 2359 / DSM 70799 / NBRC 1267 / NRRL Y-1140 / WM37) (Yeast) (Candida sphaerica): RAI1, Decapping nuclease RAI1 (Q6CNF8; physiological direction left-to-right; by similarity)
- Lachancea thermotolerans (strain ATCC 56472 / CBS 6340 / NRRL Y-8284) (Yeast) (Kluyveromyces thermotolerans): RAI1, Decapping nuclease RAI1 (C5DLH0; physiological direction left-to-right; by similarity)
- Mycosarcoma maydis (Corn smut fungus) (Ustilago maydis): RAI1, Decapping nuclease RAI1 (Q4P1Q7; physiological direction left-to-right; by similarity)
- Neurospora crassa (strain ATCC 24698 / 74-OR23-1A / CBS 708.71 / DSM 1257 / FGSC 987): rai1, Decapping nuclease RAI1 (Q9HE87; physiological direction left-to-right; by similarity)
- Rattus norvegicus (Rat): Dxo, Decapping and exoribonuclease protein (Q6MG77; physiological direction left-to-right; by similarity)
- Scheffersomyces stipitis (strain ATCC 58785 / CBS 6054 / NBRC 10063 / NRRL Y-11545) (Yeast) (Pichia stipitis): RAI1, Decapping nuclease RAI1 (A3LNL5; physiological direction left-to-right; by similarity)
- Vanderwaltozyma polyspora (strain ATCC 22028 / DSM 70294 / BCRC 21397 / CBS 2163 / NBRC 10782 / NRRL Y-8283 / UCD 57-17) (Kluyveromyces polysporus): RAI1, Decapping nuclease RAI1 (A7TS67; physiological direction left-to-right; by similarity)
- Xenopus laevis (African clawed frog): dxo, Decapping and exoribonuclease protein (Q5HZT0; physiological direction left-to-right; by similarity)
- Yarrowia lipolytica (strain CLIB 122 / E 150) (Yeast) (Candida lipolytica): RAI1, Decapping nuclease RAI1 (Q6C4A3; physiological direction left-to-right; by similarity)

Literature: PMID:27292797

These participants make up RHEA:78683: a 5'-end triphospho-ribonucleoside in mRNA + H2O = a 5'-end phospho-ribonucleoside in mRNA + diphosphate + H(+)
Cross-references: EcoCyc RXN0-5510; MetaCyc RXN0-5510; KEGG R10816
